Causal activity model. Organism: Drosophila melanogaster.

1. glutamate decarboxylase activity, enabled by Gad1 [PMID 10939332]
   L-glutamate(1-) (located in cytosol) => gamma-aminobutyric acid zwitterion (located in cytosol) [PMID 10939332]
   occurs in: cytosol [PMID 25294944]
   part of: GABA biosynthetic process (part of GABA shunt) [PMID 12603819]

2. gamma-aminobutyric acid transmembrane transporter activity, enabled by VGAT [PMID 20435823]
   gamma-aminobutyric acid zwitterion (located in cytosol) => gamma-aminobutyric acid zwitterion (located in synaptic vesicle) [PMID 20435823]
   occurs in: synaptic vesicle membrane [PMID 20435823]
   part of: gamma-aminobutyric acid transport (part of neurotransmitter loading into synaptic vesicle) [GO_REF:0000024]

Gene products: Gad1, VGAT

Model: GABA biosynthesis (GABA shunt) (Dmel)